# Esterified local anesthetic
KEGG drug group DG01674

Class
Neuropsychiatric agent
DG02030  Anesthetics
DG01675  Local anesthetic

Members
C17723  Metabutethamine
Procaine
D08422  Procaine (INN)
D00740  Procaine hydrochloride (JP18/USP)  <JP>
Tetracaine
D00551  Tetracaine (USP/INN)
D00741  Tetracaine hydrochloride (JP18/USP)  <US>
Chloroprocaine
D07678  Chloroprocaine (INN)
D00732  Chloroprocaine hydrochloride (USP)  <US>
Cocaine
D00110  Cocaine (USP)
D02182  Cocaine hydrochloride (JP18/USP)  <US>
Aminobenzoic acid
D02456  Aminobenzoic acid (USP)
D00552  Benzocaine (USP/INN); Ethyl aminobenzoate (JP18)  <JP>
D02906  Aminobenzoate potassium (USP)
D02907  Aminobenzoate sodium (USP)
